ARL4C (ADP-ribosylation factor-like 4C)
Signalling relations curated in SPIKE. Organism: Homo sapiens.

Upstream: MYC inhibits (-) ARL4C by transcription regulation. MYC putative target genes [Zeller 2006, PMID 17093053]
Interacts with: UBQLN4 (IP) [PMID 16713569]; ATP6V0D1 (IP) [PMID 16713569]